Apoptosis pathways: The extrinsic or death receptor pathway (left) is triggered by members of the death receptor superfamily such as Fas
Modulatory Effects of Polyphenols on Apoptosis Induction: Relevance for Cancer Prevention. Massimo D'Archivio, et al. Int J Mol Sci. 2008 Mar;9(3):213-228. PMC2635670, F1

Apoptosis pathways: The extrinsic or death receptor pathway (left) is triggered by members of the death receptor superfamily such as Fas. Binding of Fas-L to Fas induces trimerization of the receptor, recruitment of specific adaptor proteins (FADD) and consequently recruitment of procaspase 8 molecules. The multi-molecular complex (DISC) results in the activation of caspase-8, which can be blocked by c-FLIP. Active caspase-8 can in turn activate Bid, a pro-apoptotic member of Bcl-2 family proteins, which represents a crosstalk between extrinsic and intrinsic pathways. Oxidants, toxicants, drugs or ionizing radiation, which all induce ROS overproduction and the stress signalling, can activate the intrinsic pathway (right). The intrinsic or mitochondrial pathway is also triggered by DNA damage via p53 activities. The death stimuli result in loss of mitochondrial membrane integrity and release of cythocrome c, Apaf-1 and other pro-apoptotic factors in the cytoplasm. Maintenance or perturbation of mitochondrial membrane potential depends on the ratio between pro-apoptotic (Bax) and anti-apoptotic (Bcl-2) members of Bcl-2 family, by causing or preventing cythocrome c release. Multiple molecules of cythocrome c, Apaf-1, dATP and procaspase-9 associate to form a supramolecular complex termed ‘apoptosome’, that activates caspase-9 through autocatalysis. Both the activated caspase-9 and caspase-8 cleave procaspase-3 generating the active caspase-3 that, in turn, activates other executor caspases and cleaves cellular targets. Caspase activity is controlled by Inhibitors of Apoptosis Protein (IAPs) family.

Candidate Homo sapiens genes, from OCR of the figure and alias matching: BAX, FADD, BID
